CTDP1: pathway-derived functional interactions
Reactome functional interaction network. Organism: Homo sapiens.

- CTDP1 acts on [catalysis, same complex, shared input] CCNH, CDK7, ERCC2, ERCC3, GTF2F1, GTF2F2, GTF2H1, GTF2H2, GTF2H3, GTF2H4, GTF2H5, MNAT1, NCBP1, NCBP2, POLR2A, POLR2B, POLR2C, POLR2D, POLR2E, POLR2F, POLR2G, POLR2H, POLR2I, POLR2J, POLR2K, POLR2L.
- CTDP1 is acted on by [catalysis, same complex, shared input] CCNK, CCNT1, CCNT2, CDK9.
- CTDP1 is acted on by [expression control] EGR1, ELF1, ESR1, SIX5.
- CTDP1 is functionally linked, without direction, to [same complex, shared input] AFF4, CDC73, CDK12, CTR9, EAF1, EAF2, ELL, ELOA, ELOA2, ELOB, ELOC, IWS1, LEO1, MLLT1, MLLT3, NELFA, NELFB, NELFCD, NELFE, PAF1, RTF1, SKIC8, SSRP1, SUPT16H, SUPT4H1, SUPT5H, SUPT6H, TCEA1.